Pathway figure: Classical Jak/STAT Signaling Pathway
Paper: Jak2 Tyrosine Kinase: A Potential Therapeutic Target for AT1 Receptor Mediated Cardiovascular Disease . Annet Kirabo, et al. Pharmaceuticals (Basel). 2010 Nov;3(11):3478-3493. PMC4034077, Figure 1
Candidate Homo sapiens genes, from OCR of the figure and alias matching: STAT5A, STAT3, JAK1, STAT5B, STAT4, JAK2, STAT6, JAK3, STAT2, STAT1, TYK2

Caption: The Classical Jak/STAT Signaling Pathway. Ligand binding causes cytokine receptors to dimerize which results in Jak phosphorylation, recruitment of the Signal Transducer and Activator of Transcription (STAT) signaling proteins, which are then tyrosine phosphorylated by the Jaks. The phosphorylated STATs dimerize, and translocate into the nucleus where they bind to cis-inducible promoter elements to stimulate gene transcription.
